Pathway: L-arginine degradation via AST pathway
Organism: Burkholderia mallei (strain SAVP1)

Class: Amino-acid degradation

Sub-pathway: L-glutamate and succinate from L-arginine
Step 2 of 5: N-succinylarginine dihydrolase, gene astB (BMASAVP1_A2421), UniProt A1V674, EC 3.5.3.23
  N(2)-succinyl-L-arginine + 2 H2O + 2 H(+) = N(2)-succinyl-L-ornithine + 2 NH4(+) + CO2 [RHEA:19533]
  Evidence for the pathway: by sequence model
Step 4 of 5: N-succinylglutamate 5-semialdehyde dehydrogenase, gene astD (BMASAVP1_A2422), UniProt A1V675, EC 1.2.1.71
  N-succinyl-L-glutamate 5-semialdehyde + NAD(+) + H2O = N-succinyl-L-glutamate + NADH + 2 H(+) [RHEA:10812]
  Evidence for the pathway: by sequence model
